# scdb, stearoyl-CoA desaturase b (Danio rerio)

Lipid-related gene in the LIPID MAPS Proteome Database (LMP011994). Gene ID 553734. UniProt Q501V8.

Synonyms: zgc:112951
Cofactor: Note=Iron. ;
Similarity: Belongs to the fatty acid desaturase family.
GO function: iron ion binding (IEA); stearoyl-CoA 9-desaturase activity (IEA)
GO process: fatty acid biosynthetic process (IEA)
GO component: endoplasmic reticulum (IEA); integral component of membrane (IEA)
Domains: Fatty acid desaturase, type 1; Fatty acid desaturase, type 1, C-terminal; Fatty acid desaturase, type 1, core